Organism: Vibrio atlanticus (strain LGP32) (Vibrio splendidus (strain Mel32))

Member: GTP 3',8-cyclase, gene moaA (VS_0985), UniProt B7VLU4, EC 4.1.99.22
  GTP + AH2 + S-adenosyl-L-methionine = (8S)-3',8-cyclo-7,8-dihydroguanosine 5'-triphosphate + 5'-deoxyadenosine + L-methionine + A + H(+) [RHEA:49576]
  Cofactors: [4Fe-4S] cluster
  Evidence for the pathway: by sequence model
Member: Cyclic pyranopterin monophosphate synthase, gene moaC (VS_0987), UniProt B7VLU6, EC 4.6.1.17
  (8S)-3',8-cyclo-7,8-dihydroguanosine 5'-triphosphate = cyclic pyranopterin phosphate + diphosphate [RHEA:49580]
  Evidence for the pathway: by sequence model

Pathway: molybdopterin biosynthesis (cofactor biosynthesis) in Vibrio atlanticus (strain LGP32) (Vibrio splendidus (strain Mel32)).
